# Mazipredone
KEGG drug group DG01814

[Members]
D08158  Mazipredone (INN)
D08159  Mazipredone hydrochloride
